SEED subsystem: D-allose utilization

Escherichia coli K-12 can utilize D-allose, an all-cis hexose, as a sole carbon source. The operon responsible for D-allose metabolism consists of six genes, alsRBACEK, which are inducible by D-allose and are under the control of the repressor gene alsR. This operon is also subject to catabolite repression.
Three genes, alsB, alsA, and alsC, appear to be necessary for transport of D-allose. D-Allose-binding protein, encoded by alsB, is a periplasmic protein that has an affinity for D-allose.As was found for other binding-protein-mediated ABC transporters, the allose transport system includes an ATP-binding component (AlsA) and a transmembrane protein (AlsC). It was found that AlsE (a putative D-allulose-6-phosphate 3-epimerase), but not AlsK (a putative D-allose kinase), is necessary for allose metabolism. During the study in ref.2, it was observed that the D-allose transporter is partially responsible for the low-affinity transport of D-ribose.

========Variant codes:====================

1.0 - classical pathway of D-allose utilization is complete: operon of six genes - alsRBACEK, with D-allose ABC transporter and D-allose kinase (EC 2.7.1.55);

2.0 - D-allose uptake and phosphorilation by D-allose-specific PTS system (see subset *PTSIIBCA), no AlsK- D-allose kinase (EC 2.7.1.55), as in all Listeria.

===============OVERVIEW:===========================================

Genes involved in allose utilization of Escherichia coli K-12 are organized in at least two operons, alsRBACE and alsI, located next to each other on the chromosome but divergently transcribed.

It was shown that AlsE (epimerase) is essential, although AlsK (kinase) and RpiB (isomerase) are dispensable for D-allose utilization. In A. aerogenes, it was shown that D-allose kinase and D-allose-6-phosphate isomerase activities are required.


*******From Ref.2:**********

It is not surprising that allose and ribose transport systems are functionally redundant because D-ribose exists primarily as a pyranose form (80%) in solution, which is presumably responsible for interacting with the periplasmic binding protein and also with the membrane components. This configuration of D-ribose is structurally analogous to that of D-allose.
Moreover, D-ribose can still be utilized when both the ribose and allose systems are absent , suggesting that other structurally related permeases provide the remaining activity of low-affinity transport.

========REFERENCES:==========

1. Poulsen TS, Chang YY, Hove-Jensen B. D-Allose catabolism of Escherichia coli: involvement of alsI and regulation of als regulon expression by allose and ribose.J Bacteriol. 1999 Nov;181(22):7126-30. PMID: 10559180

2. Kim C, Song S, Park C. The D-allose operon of Escherichia coli K-12.
J Bacteriol. 1997 Dec;179(24):7631-7. PMID: 9401019

Literature:
The D-allose operon of Escherichia coli K-12. Kim C Journal of bacteriology 1997 Dec, PMID 9401019
D-Allose catabolism of Escherichia coli: involvement of alsI and regulation of als regulon expression by allose and ribose. Poulsen TS Journal of bacteriology 1999 Nov, PMID 10559180